Text mining of the figure suggests these Homo sapiens genes: BAK1, MKS1

Caption: PAMP-triggered MAPK signaling cascades in plant innate immunity mediated by AP2C1.Recognition of bacterial flagellin (e.g., flg22) and elongation factor Tu (EF-Tu) is mediated by the pattern recognition receptors FLAGELLIN-SENSITIVE 2 (FLS2) and EF-TU RECEPTOR (EFR), which form complexes with the co-receptor BRASSINOSTEROID INSENSITIVE 1-ASSOCIATED KINASE 1 (BAK1). These receptor complexes activate BOTRYTIS-INDUCED KINASE 1 (BIK1), which transduces the signal to downstream mitogen-activated protein kinase (MAPK) modules. One signaling branch activates MAPK kinase kinase 1 (MEKK1), which phosphorylates MKK1 and MKK2, leading to the activation of MPK4. MPK4 regulates defense responses by modulating downstream effectors such as CALMODULIN-BINDING RECEPTOR-LIKE CYTOPLASMIC KINASE 3 (CRCK3) and PLEIOTROPIC ARABIDOPSIS TOXIN 1 (PAT1), contributing to effector-triggered immunity (ETI), and suppresses cell death through the SUMM2–MEKK2 pathway. A parallel MAPK cascade involves activation of MAPKKK3 and MAPKKK5, which phosphorylate MKK4 and MKK5, subsequently activating MPK3 and MPK6. These kinases phosphorylate a range of transcriptional regulators, including WRKY33, ETHYLENE RESPONSE FACTORs (ERFs), VIRE2-INTERACTING PROTEIN 1 (VIP1), and NITRATE REDUCTASE 2 (NIA2), leading to activation of genes involved in camalexin biosynthesis, ethylene production (via ACS2/6), and nitric oxide (NO) signaling. WRKY18 also contributes to transcriptional activation of defense genes. MAPK activity is negatively regulated by MAPK PHOSPHATASES 1 and 5 (MKP1 and MKP5) and by the clade B phosphatase AP2C1, which dephosphorylate MPK3 and MPK6 to prevent excessive immune responses. In addition to bacterial PAMPs, fungal and bacterial cell wall components such as chitin and peptidoglycan (PGN) also pathogen-associated molecular pattern (PAMPs)activate similar MAPK signaling cascades. Sharp arrows and blunt arrows indicate promotive and inhibitory effects, respectively. Created with www.Biorender.com
Paper: The multifaceted roles of PP2C phosphatases in plant growth, signaling, and responses to abiotic and biotic stresses. Hossein Ghanizadeh, et al. Plant Commun. 2025 Sep 08;6(9). PMC12447435, F5
Pathway figure: PAMP-triggered MAPK signaling cascades in plant innate immunity mediated by AP2C1
